Organism: Homo sapiens
Source: UniProt tissue, tissue

Members (8):
- ANO9, BTG4, FGF12, GPX6, NRP1, OR1D2, OR51E2, UGT2A1

Category: Olfactory epithelium